tris(4-methyl-1-pyrazolyl)borohydride
Homo sapiens, Comparative Toxicogenomics Database, MeSH C000588561

Tris(4-methyl-1-pyrazolyl)borohydride results in increased expression of protein:
- HIF1A, TFRC (PMID 24412237)

Effects on cell and tissue processes:
- tris(4-methyl-1-pyrazolyl)borohydride results in increased apoptotic process, in Hep G2 Cells (PMID 24412237)
- tris(4-methyl-1-pyrazolyl)borohydride results in increased apoptotic process, in Hepatocytes, Cell Line, Tumor (PMID 24412237)
- tris(4-methyl-1-pyrazolyl)borohydride results in increased negative regulation of mitotic cell cycle, in Hep G2 Cells (PMID 24412237)
- tris(4-methyl-1-pyrazolyl)borohydride results in increased negative regulation of mitotic cell cycle, in Hepatocytes, Cell Line, Tumor (PMID 24412237)
